MNXR206258: reaction in the MetaNetX namespace

Reaction: R total 2 position (MNXM1563867) + 1-[(8Z,11Z,14Z,17Z)-icosatetraenoyl]-sn-glycero-3-phosphocholine (MNXM60759) = Phosphatidylcholine (MNXM1564056) + H2O (WATER)
Not balanced or not checked.
Compounds:
- R total 2 position (MNXM1563867; vmhM:Rtotal2), CO2*, charge -1, SMILES [*]C(=O)[O-]
- 1-[(8Z,11Z,14Z,17Z)-icosatetraenoyl]-sn-glycero-3-phosphocholine (MNXM60759; chebi:86259), C28H50NO7P, charge 0, SMILES CC/C=C\C/C=C\C/C=C\C/C=C\CCCCCCC(=O)OC[C@@H](O)COP(=O)([O-])OCC[N+](C)(C)C
- Phosphatidylcholine (MNXM1564056; vmhM:pchol_hs), C10H18NO8P*2, charge 0, SMILES [*]C(=O)OCC(COP(=O)([O-])OCC[N+](C)(C)C)OC([*])=O
- H2O (WATER; mnx:WATER), H2O, charge 0, SMILES [H]O[H]

The same reaction in each source database:
- VMH PCHOLN204_HSPLA2: Water + Phosphatidylcholine => h + R total 2 position + 1-Eicosatetraenoylglycerophosphocholine (Delta 8, 11, 14, 17), Sn1-Lpc (20:4)
